Integrin alpha-2 (gene ITGA2, UniProt P53710, BMDBP01606)

Organism: Bos taurus
Type: enzyme
General function: Involved in calcium ion binding
Specific function: Integrin alpha-2/beta-1 is a receptor for laminin, collagen, collagen C-propeptides, fibronectin and E-cadherin. It recognizes the proline-hydroxylated sequence G-F-P-G-E-R in collagen. It is responsible for adhesion of platelets and other cells to collagens, modulation of collagen and collagenase gene expression, force generation and organization of newly synthesized extracellular matrix.

Associated metabolites:
Calcium; Magnesium